ModelSEED model template for core metabolism, version 6. Each reaction is followed by the functional roles that bring it into a model.

D-Ribulose5-phosphate <=> D-Xylulose5-phosphate (rxn01116; conditional)
  requires: Ribulose-phosphate 3-epimerase (EC 5.1.3.1)

Name of this pathway: Pentose and glucuronate interconversions